# vitamin K-dependent gamma-carboxylase
KEGG ortholog K10106
Symbol: GGCX
EC: 4.1.1.90

[Reactions catalysed]
* Gla protein + Vitamin K1 epoxide + H2O <=> Gla protein precursor + Phylloquinol + CO2 + Oxygen (R05144)
* 2,3-Epoxymenaquinone + Gla protein + H2O <=> Menaquinol + Gla protein precursor + CO2 + Oxygen (R09991)

[Pathways]
* Ubiquinone and other terpenoid-quinone biosynthesis (map00130)
* Metabolic pathways (map01100)
* Biosynthesis of secondary metabolites (map01110)
* Biosynthesis of cofactors (map01240)

[Diseases]
* Pseudoxanthoma elasticum (H00560)
* Combined deficiency of vitamin K-dependent clotting factors (H00995)
* Coumarin resistance (H01205)

[Functional classification]
* Enzymes > 4. Lyases > 4.1  Carbon-carbon lyases > 4.1.1  Carboxy-lyases > 4.1.1.90  peptidyl-glutamate 4-carboxylase

[Genes in model organisms]
* Homo sapiens (human): GGCX
* Mus musculus (house mouse): Ggcx
* Drosophila melanogaster (fruit fly): GC
* Rattus norvegicus (rat): Ggcx
* Danio rerio (zebrafish): ggcx

[Cross-references]
* GO: 0008488

[References]
* Tie JK et al. Functional study of the vitamin K cycle in mammalian cells. Blood 117:2967-74 (2011) doi:10.1182/blood-2010-08-304303
* Wu SM et al. Cloning and expression of the cDNA for human gamma-glutamyl carboxylase. Science 254:1634-6 (1991) PMID:1749935
